Schematic diagram of the potential interaction between vascular MR and cav-1 during low NO–high AngII–induced cardiovascular injury
Cooperative Role of Mineralocorticoid Receptor and Caveolin-1 in Regulating the Vascular Response to Low Nitric Oxide–High Angiotensin II–Induced Cardiovascular Injury. Luminita H. Pojoga, et al. J Pharmacol Exp Ther. 2015 Oct;355(1):32-47. PMC4576669, Fig. 13

Schematic diagram of the potential interaction between vascular MR and cav-1 during low NO–high AngII–induced cardiovascular injury. Increased circulating AngII is known to increase salt and water retention either directly via renal tubular AT1R or indirectly by stimulating ALDO secretion. AngII also stimulates vascular AT1R to induce vasoconstriction, whereas low NO (by L-NAME) causes further vasoconstriction and vascular injury. In cav-1 replete states (WT), cav-1 anchors eNOS, thus limiting its translocation and phosphoactivation. MR colocalizes with cav-1 in endothelial cells, and L-NAME + AngII–induced cardiovascular injury may trigger compensatory MR-mediated genomic changes in the amount of eNOS mRNA/protein and nongenomic increases in eNOS phosphorylation/activity and thereby the NO-cGMP vascular relaxation pathway. Thus, during L-NAME + AngII treatment in cav-1 replete states, MR blockade with EPL would prevent the compensatory MR-mediated NO-cGMP relaxation pathway and consequently increase vascular contraction. In cav-1 deficiency states (knockout), eNOS is maximally activated, leading to loss of L-NAME + AngII–induced compensatory MR-mediated vasodilator effects, and, in turn, a lack of vascular effects of EPL.

Text mining of the figure suggests these Homo sapiens genes: NOS3, ALDOC, CAV1, ALDOA, ALDOB
